Caption: Proposed model for the TOR signaling pathway in the green model microalga Chlamydomonas reinhardtii. The TOR kinase forms a high molecular mass complex with LST8 and Raptor similar to TORC1 that can be targeted by rapamycin–FKBP12. TOR activity is controlled by nutrients including phosphorus via LST8 protein abundance () and nitrogen (). The photosynthetic assimilation of CO2 also activates TOR through the CBB cycle and the synthesis of the central amino acids Ala, Leu, Val, Glu, and Gln (). It is currently unknown whether other metabolites may regulate TOR activity in Chlamydomonas. In the presence of nutrients, TOR is active and promotes cell growth by activating translation and repressing other processes that are usually induced upon nutrient stress such as autophagy and the synthesis of energy storage molecules (TAG and starch).
Paper: Deciphering the function and evolution of the target of rapamycin signaling pathway in microalgae. Manuel J Mallén-Ponce, et al. J Exp Bot. 2022 Nov 15;73(20):6993-7005. PMC9664231, F5
Pathway figure: Deciphering the function and evolution of the target of rapamycin signaling pathway in microalgae
